Ribosome assembly

Organism: Bacillus subtilis 168
Source: SubtiWiki functional category

Parent categories: Information processing > Protein synthesis, modification and degradation > Translation

Genes and their functions:
- cpgA (BSU_15780): ribosome assembly, coordination of peptidoglycan deposition in the cell wall, metabolite proofreading
   product: GTPase
   reaction: dephosphorylation of 4-phosphoerythronate thus preventing inhibition of gndA [PMID 30948730]
   modification: in vitro phosphorylated on Thr-166 by prkC, dephosphorylated by prpC [PMID 22544754, 19246764]
- cshA (BSU_04580): RNA helicase
   product: DEAD-box RNA helicase
   reaction: RNA helicase; required for ribosome assembly (biogenesis of the large subunit) [PMID 23175651]; unwind duplex RNA with or without overhangs [PMID 28238534]; ATP + H2O => ADP + H+ + phosphate (according to UniProt)
   localization: cytoplasma, colocalizes with the ribosomes [PMID 16352840, 27708634], may also associate with the cell membrane [PMID 20572937]
- cshB (BSU_25140): RNA helicase
   product: DEAD-box RNA helicase
   reaction: RNA helicase; required for ribosome assembly [PMID 23175651]; ATP + H2O => ADP + H+ + phosphate (according to UniProt)
   localization: cytoplasma, colocalizes with the ribosomes [PMID 16352840]
- engA (BSU_22840): ribosome assembly
   product: GTPase
   reaction: binds and hydrolyzes GTP and readily exchanges GDP for GTP; participates in the maturation of the central protuberance, GTPase associated region and key RNA helices in the A, P and E functional sites of the 50S subunit [PMID 27484475]
   cofactors: Mg2+ [PMID 36444972]
   localization: cytoplasm (according to Swiss-Prot)
   essential: yes
- era (BSU_25290): ribosome assembly
   product: GTP-binding protein
   reaction: Binds and hydrolyzes GTP and readily exchanges GDP for GTP
   effectors: binds ppGpp [PMID 26951678], ppGpp may inhibit activity [PMID 26951678]
   localization: cytoplasm, throughout the cell [PMID 36406443]
   essential: yes
- obg (BSU_27920): ribosome assembly, may be required to stimulate activity
   product: GTP-binding protein
   EC: 3.6.5.-
   reaction: binds and hydrolyzes GTP and readily exchanges GDP for GTP [PMID 39241998]; binds to the premature 50S ribosomal subunit and facilitates recruitment of rproteins and rRNA processing to form the mature 50S subunit [PMID 39241998]; binds GDP [PMID 39241998]; binds ppGpp [PMID 39241998]; binds GTP + Mg(2+) [PMID 39241998]
   localization: cytoplasm, throughout the cell [PMID 36406443]
- prp (BSU_27950): maturation of ribosomal protein L27
   product: ribosomal protein L27 cysteine protease
   reaction: N-terminal cleavage of ribosomal protein L27 [PMID 25388641]
   essential: yes
- rbgA (BSU_16050): Ribosome assembly
   product: GTPase
   reaction: proper positioning of L6 in the large subunit of the ribosome prior to incorporation of L16 [PMID 25330043]; unlocks the conformation adopted by 23S rRNA helices H97 and H42, which is imposed by the entry of uL6 [PMID 35141754]; binds and hydrolyzes GTP and readily exchanges GDP for GTP; stabilizes rRNA helices in the A and P functional sites [PMID 31665744]
   effectors: GTPase activity requires binding of L16 to the 50S subunit of the ribosome [PMID 24335279]; binds ppGpp [PMID 26951678], ppGpp inhibits activity [PMID 30366986, 26951678]
   localization: cytoplasm (according to Swiss-Prot)
   essential: yes
- tlyA (BSU_24260): methylation of C1417 in 16S rRNA and C1949 in 23S rRNA
   product: rRNA methyltransferase
   reaction: methylation of C1417 in 16S rRNA and C1949 in 23S rRNA [PMID 39036956]
   cofactors: SAM [PMID 28031456]
   localization: cytoplasm (according to Swiss-Prot)
- yaaA (BSU_00030): assembly of the 50S subunit of the ribosome
   product: ribosome assembly factor
- yfmL (BSU_07430): RNA helicase
   product: DEAD-box RNA helicase
   reaction: RNA helicase; required for ribosome assembly [PMID 23175651]; ATP + H2O => ADP + H+ + phosphate (according to UniProt)
- yqeH (BSU_25670): ribosome assembly
   product: GTPase
   reaction: Binds and hydrolyzes GTP and readily exchanges GDP for GTP
- ysxC (BSU_28190): ribosome assembly
   product: GTPase
   reaction: binds and hydrolyzes GTP and readily exchanges GDP for GTP; acts as a placeholder for ribosomal protein rplB during 50S ribosomal subunit assembly [PMID 41148149]; participates in the maturation of the central protuberance, GTPase associated region and key RNA helices in the A, P and E functional sites of the 50S subunit [PMID 27484475]
   localization: cytosol (according to UniProt)
   essential: yes
